Predicted human protein complexes, hu.MAP 2.0, confidence level 5 of 5 (1 is the highest)

Complex 05031: SLC25A11, NDUFB10, NDUFS1, STOML2, NDUFA9, NDUFV2, MT-ND1
Complex 05038: TMEM79, GCNT2, MPZL3
Complex 05040: PFKFB2, PFKFB4, PFKFB3, TRIM21
Complex 05041: ZNF414, SEPHS2, KDM4B, KDM4A, CCL22, UROS
Complex 05043: SLC25A11, NDUFS1, UQCR10, TMED3, UQCRH, CYC1
Complex 05044: ZNF408, KRBA1, CRIM1
Complex 05045: METTL14, ZC3H13, RBM15B, METTL3, CBLL2, CBLL1, VIRMA, WTAP
Complex 05050: CARHSP1, NT5DC1, NT5C3A, LACTB2, GLOD4, NRXN1, PLD3, GALM, PGP
Complex 05053: OSBPL1A, HEXIM1
Complex 05056: TMEM63C, PDE4DIP, PRKACG, L2HGDH, PM20D1, AKAP9, A2ML1, NPPA
Complex 05058: ANGPTL4, ANKFY1, CADPS2, SAXO5, SNX17, WDR47, RHEX
Complex 05059: NUCKS1, CPSF4L, SCAF8, CCNG1, WDR33, SETD2
Complex 05061: SERPINB7, SULT2B1, DDX19B, ALOX15, S100A4, CRABP2, IL36RN, FCGBP, C3, IGHG1, IGHG2, IGKC
Complex 05063: C18orf21, RPP25L, RPP40, RPP30, RPP38, RPP14, NEPRO, RPP25, RPP21, POP4, POP5, POP7
Complex 05065: ECHDC2, IVD, AUH
Complex 05066: SPTBN2, TCEA2
Complex 05069: PSG3, PSG5, PSG6, PSG1
Complex 05070: NEURL4, RNF115, FBXL5, ZBTB5, HERC2, DBNL, FGD6
Complex 05072: EEF2KMT, ABHD11, LMAN2, BCAT2, YBEY
Complex 05076: PARG, CRYZ
Complex 05077: DNAAF11, PHLPP2, SCRIB
Complex 05079: ZNF655, PROS1, BBS10, C4BPB, BBS7
Complex 05080: COL13A1, COL25A1, COL4A6, COL4A5, COL4A2, COL4A1, MEX3D, PLOD1, FOXA1, ODF2, PLK4
Complex 05083: RAB3B, RAB3A, SYTL4
Complex 05085: CDC42BPB, UBXN2B, FAM89A
Complex 05086: C6orf120, B3GNT3
Complex 05087: TRIM23, ZNF672, REPIN1, POTEB2, SLAIN1, POTED, POTEC, CKAP5, TACC2, CEP83, NME8
Complex 05088: PPARGC1B, DNAJC10, CASP12, PI4KB, LTBP4, CASP1, PLCL2, MTMR4, RDM1
Complex 05091: PDCD6, PPIH
Complex 05093: FANCI, CIR1
Complex 05096: SNRNP40, CCDC88B, SNRPB2, CD2BP2, SNRPD2, TXNL4A, PRPF31, PSAPL1, SART3, DDX23, PRPF3, PQBP1, SNU13, PRPF6, MEPCE, PRPF4, USP39, SART1, TUT1, COIL, PPIH, GGCT, WBP4
Complex 05097: RAB11FIP5, C1orf122, SGF29, DTNB
Complex 05099: CABIN1, DHX29, DHX36, CDX1
Complex 05102: C3orf33, CHST10, TARBP1, EARS2, UQCC3, GNPAT, TELO2, PARL, BSG, DDC
Complex 05116: ZBTB8OS, PWP1
Complex 05118: KIF13A, KIFBP, KIF15
Complex 05120: PCNP, QKI
Complex 05122: ARGLU1, NIFK
Complex 05123: USPL1, MLLT1, MLLT3, AFF1, ICE1, ELL2, AFF4, EAF1, ELL3, EAF2, ELL
Complex 05124: DVL2, DVL1